MNXR145057: glutaminyl-tRNA synthase (glutamine-hydrolyzing)

Reaction: L-glutamine + ATP + L-Glutamyl-tRNA(Glu) = ADP + L-glutamate + L-Glutaminyl-tRNA(Gln) + phosphate
Not balanced or not checked.
Compounds:
- L-glutamine (MNXM37; chebi:58359), C5H10N2O3, charge 0, SMILES NC(=O)CC[C@H]([NH3+])C(=O)[O-]
- ATP (MNXM3; chebi:30616), C10H12N5O13P3, charge -4, SMILES NC1=NC=NC2=C1N=CN2[C@@H]1O[C@H](COP(=O)([O-])OP(=O)([O-])OP(=O)([O-])[O-])[C@@H](O)[C@H]1O
- L-Glutamyl-tRNA(Glu) (MNXM731034; sabiorkM:3856), C25H36N6O19P2*2, charge 0, SMILES [*]C1OC(CO)C(OP(=O)(O)OCC2OC([*])C(O)C2OP(=O)(O)OCC2OC(N3C=NC4=C(N)N=CN=C43)C(OC(=O)C(N)CCC(=O)O)C2O)C1O
- ADP (MNXM40333; chebi:456216), C10H12N5O10P2, charge -3, SMILES NC1=NC=NC2=C1N=CN2[C@@H]1O[C@H](COP(=O)([O-])OP(=O)([O-])[O-])[C@@H](O)[C@H]1O
- L-glutamate (MNXM741173; chebi:29985), C5H8NO4, charge -1, SMILES [NH3+][C@@H](CCC(=O)[O-])C(=O)[O-]
- L-Glutaminyl-tRNA(Gln) (MNXM741206; sabiorkM:3857), C25H37N7O18P2*2, charge 0, SMILES [*]C1OC(CO)C(OP(=O)(O)OCC2OC([*])C(O)C2OP(=O)(O)OCC2OC(N3C=NC4=C(N)N=CN=C43)C(OC(=O)C(N)CCC(N)=O)C2O)C1O
- phosphate (MNXM9; chebi:43474), HO4P, charge -2, SMILES [H]OP(=O)([O-])[O-]
EC numbers: 6.3.5.7 (glutaminyl-tRNA synthase (glutamine-hydrolyzing))

The same reaction in each source database:
- SABIO-RK 3650: ADP + Phosphate + L-Glutamate + L-Glutaminyl-tRNA(Gln) = ATP + L-Glutamine + L-Glutamyl-tRNA(Gln)
